RHEA:14789: phosphatidylinositol N-acetylglucosaminyltransferase

Enzyme classification: EC 2.4.1.198, phosphatidylinositol N-acetylglucosaminyltransferase
Equation: a 1,2-diacyl-sn-glycero-3-phospho-(1D-myo-inositol) + UDP-N-acetyl-alpha-D-glucosamine = a 6-(N-acetyl-alpha-D-glucosaminyl)-1-(1,2-diacyl-sn-glycero-3-phospho)-1D-myo-inositol + UDP + H(+)
Left side:
- a 1,2-diacyl-sn-glycero-3-phospho-(1D-myo-inositol) [1-phosphatidyl-1D-myo-inositol(1−)]: CHEBI:57880; formula C11H16O13PR2, charge -1; SMILES *C(=O)OC[C@H](COP(=O)([O-])O[C@@H]1[C@H](O)[C@H](O)[C@@H](O)[C@H](O)[C@H]1O)OC(*)=O
- UDP-N-acetyl-alpha-D-glucosamine [UDP-N-acetyl-α-D-glucosamine(2−)]: CHEBI:57705; formula C17H25N3O17P2, charge -2; SMILES CC(=O)N[C@H]1[C@@H](OP(=O)([O-])OP(=O)([O-])OC[C@H]2O[C@@H](n3ccc(=O)[nH]c3=O)[C@H](O)[C@@H]2O)O[C@H](CO)[C@@H](O)[C@@H]1O
Right side:
- a 6-(N-acetyl-alpha-D-glucosaminyl)-1-(1,2-diacyl-sn-glycero-3-phospho)-1D-myo-inositol [6-(N-acetyl-α-D-glucosaminyl)-1-phosphatidyl-1D-myo-inositol(1−)]: CHEBI:57265; formula C19H29NO18PR2, charge -1; SMILES [1*]C(=O)O[C@H](COC([2*])=O)COP(=O)([O-])O[C@@H]1[C@H](O)[C@H](O)[C@@H](O)[C@H](O)[C@H]1O[C@H]1O[C@H](CO)[C@@H](O)[C@H](O)[C@H]1NC(C)=O
- UDP [UDP(3−)]: CHEBI:58223; formula C9H11N2O12P2, charge -3; SMILES O=c1ccn([C@@H]2O[C@H](COP(=O)([O-])OP(=O)([O-])[O-])[C@@H](O)[C@H]2O)c(=O)[nH]1
- H(+) [hydron]: CHEBI:15378; formula H, charge 1; SMILES [H+]
Reaction SMILES (left to right): *C(=O)OC[C@H](COP(=O)([O-])O[C@@H]1[C@H](O)[C@H](O)[C@@H](O)[C@H](O)[C@H]1O)OC(*)=O.CC(=O)N[C@H]1[C@@H](OP(=O)([O-])OP(=O)([O-])OC[C@H]2O[C@@H](N3C=CC(=O)NC3=O)[C@H](O)[C@@H]2O)O[C@H](CO)[C@@H](O)[C@@H]1O>>[1*]C(=O)O[C@H](COC([2*])=O)COP(=O)([O-])O[C@@H]1[C@H](O)[C@H](O)[C@@H](O)[C@H](O)[C@H]1O[C@H]1O[C@H](CO)[C@@H](O)[C@H](O)[C@H]1NC(C)=O.O=C1C=CN([C@@H]2O[C@H](COP(=O)([O-])OP(=O)([O-])[O-])[C@@H](O)[C@H]2O)C(=O)N1.[H+]
Status: approved, chemically balanced.
Gene Ontology function: GO:0017176 phosphatidylinositol N-acetylglucosaminyltransferase activity
Cross-references: MetaCyc 2.4.1.198-RXN; KEGG R02654

Enzymes curated in Swiss-Prot (18 proteins, 10 organisms):
- Arabidopsis thaliana (Mouse-ear cress): PIGC, Phosphatidylinositol N-acetylglucosaminyltransferase subunit C (O64761); At1g61280, Phosphatidylinositol N-acetylglucosaminyltransferase subunit P (O64792); PIGA, Phosphatidylinositol N-acetylglucosaminyltransferase subunit A (Q94BX4)
- Dictyostelium discoideum (Social amoeba): pigC, Putative phosphatidylinositol N-acetylglucosaminyltransferase subunit C (Q54M40)
- Eremothecium gossypii (strain ATCC 10895 / CBS 109.51 / FGSC 9923 / NRRL Y-1056) (Yeast) (Ashbya gossypii): GPI19, Phosphatidylinositol N-acetylglucosaminyltransferase subunit GPI19 (Q756D4)
- Homo sapiens (Human): PIGA, Phosphatidylinositol N-acetylglucosaminyltransferase subunit A (P37287; physiological direction left-to-right; curator inference; PMID:16162815)
- Mus musculus (Mouse): Piga, Phosphatidylinositol N-acetylglucosaminyltransferase subunit A (Q64323; physiological direction left-to-right; by similarity)
- Saccharomyces cerevisiae (strain ATCC 204508 / S288c) (Baker's yeast): SPT14, Phosphatidylinositol N-acetylglucosaminyltransferase GPI3 subunit (P32363; physiological direction left-to-right; curator inference; PMID:10970797); GPI2, Phosphatidylinositol N-acetylglucosaminyltransferase GPI2 subunit (P46961); GPI1, Phosphatidylinositol N-acetylglucosaminyltransferase subunit GPI1 (P53306); GPI15, Phosphatidylinositol N-acetylglucosaminyltransferase subunit GPI15 (P53961); GPI19, Phosphatidylinositol N-acetylglucosaminyltransferase subunit GPI19 (Q04082)
- Saccharomyces cerevisiae (strain AWRI1631) (Baker's yeast): SPT14, Phosphatidylinositol N-acetylglucosaminyltransferase GPI3 subunit (B5VSZ6)
- Saccharomyces cerevisiae (strain RM11-1a) (Baker's yeast): SPT14, Phosphatidylinositol N-acetylglucosaminyltransferase GPI3 subunit (B3LKQ3)
- Saccharomyces cerevisiae (strain YJM789) (Baker's yeast): SPT14, Phosphatidylinositol N-acetylglucosaminyltransferase GPI3 subunit (A6ZW78)
- Schizosaccharomyces pombe (strain 972 / ATCC 24843) (Fission yeast): gpi2, Phosphatidylinositol N-acetylglucosaminyltransferase GPI2 subunit (O59802); gpi3, Phosphatidylinositol N-acetylglucosaminyltransferase gpi3 subunit (P87172); gpi15, Phosphatidylinositol N-acetylglucosaminyltransferase subunit gpi15 (Q9Y7L7)

Literature: PMID:9463366, PMID:16162815
